Organism: Homo sapiens
Source: TCDB, family

Members (2):
- SLC11A1, SLC11A2

Category: Metal Ion (Mn2+-iron) Transporter (Nramp)